Relations of Homo sapiens KRT24 in Comparative Toxicogenomics Database, through Pathway Commons

KRT24 is affected by Lactic Acid [PMID 30851411]; aflatoxin B1 [PMID 27153756]; butanal [PMID 26079696]; cytarabine [PMID 21198554]; hydroquinone [PMID 31256213]; perfluorononanoic acid [PMID 25812627]; perfluorooctane-1-sulfonic acid [PMID 25812627]; triclosan [PMID 30510588].